Pathway figure: Iron Homeostasis and the Inflammatory Response
Paper: Iron Homeostasis and the Inflammatory Response. Marianne Wessling-Resnick. Annu Rev Nutr. ;30:105-122. PMC3108097, Figure 1
Automatic matches of the figure's words to Homo sapiens gene names (unchecked): TWSG1, GDF15, TF, HJV, HFE, TFR2, EBP, XBP1

Caption: Activation of STAT1/3 by cytokine signaling promotes transcription through a STAT element. IL-6 plays a predominant role in this inflammatory response. This element appears to be regulated through the nearby BMP-RE1 via SMAD activation, which is required for full promoter activity. A distal BMP-RE2 site is thought interact with the SMAD/STAT complex that brings distal and proximal regions of the hepcidin promoter into physical contact. SMAD signaling is activated through the HJV/BMP pathway. HJV is negatively regulated by matripase-2 cleavage; BMP signaling is negatively regulated by GDF15 and TWSG1. HFE interacts with TfR1 and may be released upon binding of diferric Tf. While binding of both diferric Tf and HFE to the TfR2 are known to stimulate hepcidin synthesis, the molecular aspects of this pathway remain unknown. In addition, ER stress response pathways involved in inflammation are known to induce hepcidin through at least two mechanisms: 1) negative regulation of C/EBPα by CHOP and 2) activation of CREBH, possibly in conjunction with activated (spliced) XBP-1.
